Target: CKB
Organism: Homo sapiens
Identifier: P12277
Protein name: Creatine kinase B-type

Regulation collected from pathway and interaction resources:
ASB9 (Ankyrin repeat and SOCS box protein 9) inhibits CKB [BioGRID, DIP, HINT, HPRD, HuRI, IntAct, SIGNOR, SPIKE; PMID 25654263, 27396830, 20302626, 31253590, 32513959, 33268465, 33961781, 16189514, 19060904, 25416956, 32296183, 17148442]
Signalling regulators without a cited paper, each activates CKB: PTH [Wang]
ESR1 (Estrogen receptor) induces transcription of CKB [ExTRI, NTNU.Curated; PMID 10411295, 17272396]
TFAP2A (Transcription factor AP-2-alpha) induces transcription of CKB [ExTRI, NTNU.Curated; PMID 15777731]
TP53 (Cellular tumor antigen p53) represses transcription of CKB [ExTRI, NTNU.Curated; PMID 7969181]
hsa-miR-483-3p targets the mRNA of CKB [miRTarBase; PMID 31792031]
hsa-miR-483-5p targets the mRNA of CKB [miRTarBase; PMID 25601461]
hsa-miR-551a targets the mRNA of CKB [miRTarBase; PMID 25601461]
Binding partners, no direction known: CKM [HINT, HPRD, IntAct, SPIKE; PMID 33961781, 35271311, 9748661, 28514442, 16189514]; SERP2 [HPRD, SPIKE; PMID 16189514, 17145710]

Intercellular roles and location: ecm, extracellular, intracellular, plasma membrane